L-tryptophan biosynthesis in Shewanella sp. (strain ANA-3)

Class: Amino-acid biosynthesis

Sub-pathway: L-tryptophan from chorismate
Step 2 of 5: Anthranilate phosphoribosyltransferase, gene trpD (Shewana3_1518), UniProt A0KVD3, EC 2.4.2.18
  N-(5-phospho-beta-D-ribosyl)anthranilate + diphosphate = 5-phospho-alpha-D-ribose 1-diphosphate + anthranilate [RHEA:11768]
  Cofactors: Mg(2+)
  Evidence for the pathway: by sequence model
Step 5 of 5: Tryptophan synthase beta chain, gene trpB (Shewana3_1516), UniProt A0KVD1, EC 4.2.1.20
  (1S,2R)-1-C-(indol-3-yl)glycerol 3-phosphate + L-serine = D-glyceraldehyde 3-phosphate + L-tryptophan + H2O [RHEA:10532]
  Cofactors: pyridoxal 5'-phosphate
  Function: The beta subunit is responsible for the synthesis of L-tryptophan from indole and L-serine.
  Evidence for the pathway: by sequence model
